# myosin regulatory light chain 2
KEGG ortholog K10351
Symbol: MYL2

Pathways:
  Cardiac muscle contraction (map04260)
  Adrenergic signaling in cardiomyocytes (map04261)
  Apelin signaling pathway (map04371)
  Focal adhesion (map04510)
  Adherens junction (map04520)
  Tight junction (map04530)
  Leukocyte transendothelial migration (map04670)
  Regulation of actin cytoskeleton (map04810)
  Motor proteins (map04814)
  Cytoskeleton in muscle cells (map04820)
  Shigellosis (map05131)
  Salmonella infection (map05132)
  Hypertrophic cardiomyopathy (map05410)
  Dilated cardiomyopathy (map05414)

Diseases:
  Hypertrophic cardiomyopathy (H00292)
  Myofibrillar myopathies (H00595)

Functional classification:
  KEGG Orthology (KO) > Brite Hierarchies > Protein families: signaling and cellular processes > Cytoskeleton proteins
  Cytoskeleton proteins > Eukaryotic cytoskeleton proteins > Actin filaments / Microfilaments > Actin-binding proteins > Myosins

Genes in model organisms:
  Homo sapiens (human): MYL2
  Mus musculus (house mouse): Myl2
  Rattus norvegicus (rat): Myl2
  Danio rerio (zebrafish): myl2a, myl2b

References:
  Stevens L et al. Potential regulation of human muscle plasticity by MLC2 post-translational modifications during bed rest and countermeasures. Arch Biochem Biophys 540:125-32 (2013) doi:10.1016/j.abb.2013.10.016
  Dalla Libera L et al. Isolation and nucleotide sequence of the cDNA encoding human ventricular myosin light chain 2. Nucleic Acids Res 17:2360 (1989) PMID:2704627
